Organism: Photobacterium profundum SS9
Source: RegPrecise 3
Regulator type: Transcription factor
Regulation mode: repressor
Size: 4 genes in 1 operons
Method: comparative genomics reconstruction; positions are relative to the first gene's start codon

Regulated operons:
- celB2-celD2-celH-celA2. Site: TACGGAAACCGGTTTCCATT at -19 (score 6). Genes: celB2 (PBPRB2008): PTS system, cellobiose-specific IIB component (EC 2.7.1.69); celD2 (PBPRB2007): PTS system, cellobiose-specific IIC component (EC 2.7.1.69); celH (PBPRB2006): Beta-glucosidase (EC 3.2.1.21); celA2 (PBPRB2005): PTS system, cellobiose-specific IIA component (EC 2.7.1.69).

Regulon: CelR3 regulon
Biological process: Cellobiose utilization
Effector: Cellobiose-6-phosphate
Regulator family: LacI
Regulator locus tag: PBPRB2003
Regulog: CelR3 - Vibrionales
